Curated chemical-gene interactions, Comparative Toxicogenomics Database (part 2 of 4)
Organism: Mus musculus

- [Benzo(a)pyrene co-treated with benz(a)anthracene co-treated with benzo(b)fluoranthene co-treated with the compound] results in increased expression of D5ERTD605E mRNA (PMID 27858113)
- [Benzo(a)pyrene co-treated with benz(a)anthracene co-treated with benzo(b)fluoranthene co-treated with the compound] results in decreased expression of DARS1 mRNA (PMID 27858113)
- [Benzo(a)pyrene co-treated with benz(a)anthracene co-treated with benzo(b)fluoranthene co-treated with the compound] results in increased expression of DBP mRNA (PMID 27858113)
- [Benzo(a)pyrene co-treated with benz(a)anthracene co-treated with benzo(b)fluoranthene co-treated with the compound] results in decreased expression of DCAF12L2 mRNA (PMID 27858113)
- [Benzo(a)pyrene co-treated with benz(a)anthracene co-treated with benzo(b)fluoranthene co-treated with the compound] results in increased expression of DCAF4 mRNA (PMID 27858113)
- [Benzo(a)pyrene co-treated with benz(a)anthracene co-treated with benzo(b)fluoranthene co-treated with the compound] results in decreased expression of DCC mRNA (PMID 27858113)
- [Benzo(a)pyrene co-treated with benz(a)anthracene co-treated with benzo(b)fluoranthene co-treated with the compound] results in decreased expression of DCN mRNA (PMID 27858113)
- [Benzo(a)pyrene co-treated with benz(a)anthracene co-treated with benzo(b)fluoranthene co-treated with the compound] results in increased expression of DDAH1 mRNA (PMID 27858113)
- [Benzo(a)pyrene co-treated with benz(a)anthracene co-treated with benzo(b)fluoranthene co-treated with the compound] results in increased expression of DDC mRNA (PMID 27858113)
- [Benzo(a)pyrene co-treated with benz(a)anthracene co-treated with benzo(b)fluoranthene co-treated with the compound] results in increased expression of DDIAS mRNA (PMID 27858113)
- [Benzo(a)pyrene co-treated with benz(a)anthracene co-treated with benzo(b)fluoranthene co-treated with the compound] results in increased expression of DDIT4L mRNA (PMID 27858113)
- [Benzo(a)pyrene co-treated with benz(a)anthracene co-treated with benzo(b)fluoranthene co-treated with the compound] results in decreased expression of DDX25 mRNA (PMID 27858113)
- [Benzo(a)pyrene co-treated with benz(a)anthracene co-treated with benzo(b)fluoranthene co-treated with the compound] results in decreased expression of DDX5 mRNA (PMID 27858113)
- [Benzo(a)pyrene co-treated with benz(a)anthracene co-treated with benzo(b)fluoranthene co-treated with the compound] results in increased expression of DGAT2 mRNA (PMID 27858113)
- [Benzo(a)pyrene co-treated with benz(a)anthracene co-treated with benzo(b)fluoranthene co-treated with the compound] results in decreased expression of DIAP1 mRNA (PMID 27858113)
- [Benzo(a)pyrene co-treated with benz(a)anthracene co-treated with benzo(b)fluoranthene co-treated with the compound] results in decreased expression of DIDO1 mRNA (PMID 27858113)
- [Benzo(a)pyrene co-treated with benz(a)anthracene co-treated with benzo(b)fluoranthene co-treated with the compound] results in increased expression of DIPK1B mRNA (PMID 27858113)
- [Benzo(a)pyrene co-treated with benz(a)anthracene co-treated with benzo(b)fluoranthene co-treated with the compound] results in decreased expression of DNAJA1 mRNA (PMID 27858113)
- [Benzo(a)pyrene co-treated with benz(a)anthracene co-treated with benzo(b)fluoranthene co-treated with the compound] results in decreased expression of DNAJB4 mRNA (PMID 27858113)
- [Benzo(a)pyrene co-treated with benz(a)anthracene co-treated with benzo(b)fluoranthene co-treated with the compound] results in increased expression of DNAJC8 mRNA (PMID 27858113)
- [Benzo(a)pyrene co-treated with benz(a)anthracene co-treated with benzo(b)fluoranthene co-treated with the compound] results in increased expression of DTL mRNA (PMID 27858113)
- [Benzo(a)pyrene co-treated with benz(a)anthracene co-treated with benzo(b)fluoranthene co-treated with the compound] results in decreased expression of DTX4 mRNA (PMID 27858113)
- [Benzo(a)pyrene co-treated with benz(a)anthracene co-treated with benzo(b)fluoranthene co-treated with the compound] results in decreased expression of DUBR mRNA (PMID 27858113)
- [Benzo(a)pyrene co-treated with benz(a)anthracene co-treated with benzo(b)fluoranthene co-treated with the compound] results in decreased expression of DVL3 mRNA (PMID 27858113)
- [Benzo(a)pyrene co-treated with benz(a)anthracene co-treated with benzo(b)fluoranthene co-treated with the compound] results in decreased expression of DZIP1 mRNA (PMID 27858113)
- [Benzo(a)pyrene co-treated with benz(a)anthracene co-treated with benzo(b)fluoranthene co-treated with the compound] results in increased expression of ECM1 mRNA (PMID 27858113)
- [Benzo(a)pyrene co-treated with benz(a)anthracene co-treated with benzo(b)fluoranthene co-treated with the compound] results in decreased expression of EDNRB mRNA (PMID 27858113)
- [Benzo(a)pyrene co-treated with benz(a)anthracene co-treated with benzo(b)fluoranthene co-treated with the compound] results in decreased expression of EFNB1 mRNA (PMID 27858113)
- [Benzo(a)pyrene co-treated with benz(a)anthracene co-treated with benzo(b)fluoranthene co-treated with the compound] results in decreased expression of EHBP1 mRNA (PMID 27858113)
- [Benzo(a)pyrene co-treated with benz(a)anthracene co-treated with benzo(b)fluoranthene co-treated with the compound] results in increased expression of EHD1 mRNA (PMID 27858113)
- [Benzo(a)pyrene co-treated with benz(a)anthracene co-treated with benzo(b)fluoranthene co-treated with the compound] results in increased expression of EHD4 mRNA (PMID 27858113)
- [Benzo(a)pyrene co-treated with benz(a)anthracene co-treated with benzo(b)fluoranthene co-treated with the compound] results in increased expression of EMCN mRNA (PMID 27858113)
- [Benzo(a)pyrene co-treated with benz(a)anthracene co-treated with benzo(b)fluoranthene co-treated with the compound] results in increased expression of EML1 mRNA (PMID 27858113)
- [Benzo(a)pyrene co-treated with benz(a)anthracene co-treated with benzo(b)fluoranthene co-treated with the compound] results in decreased expression of EPB41 mRNA (PMID 27858113)
- [Benzo(a)pyrene co-treated with benz(a)anthracene co-treated with benzo(b)fluoranthene co-treated with the compound] results in increased expression of EPHA1 mRNA (PMID 27858113)
- [Benzo(a)pyrene co-treated with benz(a)anthracene co-treated with benzo(b)fluoranthene co-treated with the compound] results in increased expression of EPHX1 mRNA (PMID 27858113)
- [Benzo(a)pyrene co-treated with benz(a)anthracene co-treated with benzo(b)fluoranthene co-treated with the compound] results in increased expression of EPOR mRNA (PMID 27858113)
- [Benzo(a)pyrene co-treated with benz(a)anthracene co-treated with benzo(b)fluoranthene co-treated with the compound] results in decreased expression of ERMN mRNA (PMID 27858113)
- [Benzo(a)pyrene co-treated with benz(a)anthracene co-treated with benzo(b)fluoranthene co-treated with the compound] results in increased expression of EXOC4 mRNA (PMID 27858113)
- [Benzo(a)pyrene co-treated with benz(a)anthracene co-treated with benzo(b)fluoranthene co-treated with the compound] results in increased expression of FAM107A mRNA (PMID 27858113)
- [Benzo(a)pyrene co-treated with benz(a)anthracene co-treated with benzo(b)fluoranthene co-treated with the compound] results in decreased expression of FAM110D mRNA (PMID 27858113)
- [Benzo(a)pyrene co-treated with benz(a)anthracene co-treated with benzo(b)fluoranthene co-treated with the compound] results in decreased expression of FAM133B mRNA (PMID 27858113)
- [Benzo(a)pyrene co-treated with benz(a)anthracene co-treated with benzo(b)fluoranthene co-treated with the compound] results in decreased expression of FAM13C mRNA (PMID 27858113)
- [Benzo(a)pyrene co-treated with benz(a)anthracene co-treated with benzo(b)fluoranthene co-treated with the compound] results in decreased expression of FAM20B mRNA (PMID 27858113)
- [Benzo(a)pyrene co-treated with benz(a)anthracene co-treated with benzo(b)fluoranthene co-treated with the compound] results in decreased expression of FARP1 mRNA (PMID 27858113)
- [Benzo(a)pyrene co-treated with benz(a)anthracene co-treated with benzo(b)fluoranthene co-treated with the compound] results in decreased expression of FASTK mRNA (PMID 27858113)
- [Benzo(a)pyrene co-treated with benz(a)anthracene co-treated with benzo(b)fluoranthene co-treated with the compound] results in increased expression of FCER2A mRNA (PMID 27858113)
- [Benzo(a)pyrene co-treated with benz(a)anthracene co-treated with benzo(b)fluoranthene co-treated with the compound] results in decreased expression of FGFR1OP2 mRNA (PMID 27858113)
- [Benzo(a)pyrene co-treated with benz(a)anthracene co-treated with benzo(b)fluoranthene co-treated with the compound] results in decreased expression of FIBIN mRNA (PMID 27858113)
- [Benzo(a)pyrene co-treated with benz(a)anthracene co-treated with benzo(b)fluoranthene co-treated with the compound] results in increased expression of FIG4 mRNA (PMID 27858113)
- [Benzo(a)pyrene co-treated with benz(a)anthracene co-treated with benzo(b)fluoranthene co-treated with the compound] results in increased expression of FIGNL1 mRNA (PMID 27858113)
- [Benzo(a)pyrene co-treated with benz(a)anthracene co-treated with benzo(b)fluoranthene co-treated with the compound] results in decreased expression of FKBP1A mRNA (PMID 27858113)
- [Benzo(a)pyrene co-treated with benz(a)anthracene co-treated with benzo(b)fluoranthene co-treated with the compound] results in decreased expression of FLII mRNA (PMID 27858113)
- [Benzo(a)pyrene co-treated with benz(a)anthracene co-treated with benzo(b)fluoranthene co-treated with the compound] results in decreased expression of FMO1 mRNA (PMID 27858113)
- [Benzo(a)pyrene co-treated with benz(a)anthracene co-treated with benzo(b)fluoranthene co-treated with the compound] results in decreased expression of FMR1 mRNA (PMID 27858113)
- [Benzo(a)pyrene co-treated with benz(a)anthracene co-treated with benzo(b)fluoranthene co-treated with the compound] results in decreased expression of FNDC1 mRNA (PMID 27858113)
- [Benzo(a)pyrene co-treated with benz(a)anthracene co-treated with benzo(b)fluoranthene co-treated with the compound] results in increased expression of FOXF1 mRNA (PMID 27858113)
- [Benzo(a)pyrene co-treated with benz(a)anthracene co-treated with benzo(b)fluoranthene co-treated with the compound] results in decreased expression of FOXS1 mRNA (PMID 27858113)
- [Benzo(a)pyrene co-treated with benz(a)anthracene co-treated with benzo(b)fluoranthene co-treated with the compound] results in decreased expression of FRG1 mRNA (PMID 27858113)
- [Benzo(a)pyrene co-treated with benz(a)anthracene co-treated with benzo(b)fluoranthene co-treated with the compound] results in decreased expression of FRMD4B mRNA (PMID 27858113)
- [Benzo(a)pyrene co-treated with benz(a)anthracene co-treated with benzo(b)fluoranthene co-treated with the compound] results in decreased expression of FSCN3 mRNA (PMID 27858113)
- [Benzo(a)pyrene co-treated with benz(a)anthracene co-treated with benzo(b)fluoranthene co-treated with the compound] results in decreased expression of GAB3 mRNA (PMID 27858113)
- [Benzo(a)pyrene co-treated with benz(a)anthracene co-treated with benzo(b)fluoranthene co-treated with the compound] results in increased expression of GAS6 mRNA (PMID 27858113)
- [Benzo(a)pyrene co-treated with benz(a)anthracene co-treated with benzo(b)fluoranthene co-treated with the compound] results in increased expression of GASK1B mRNA (PMID 27858113)
- [Benzo(a)pyrene co-treated with benz(a)anthracene co-treated with benzo(b)fluoranthene co-treated with the compound] results in decreased expression of GATA2 mRNA (PMID 27858113)
- [Benzo(a)pyrene co-treated with benz(a)anthracene co-treated with benzo(b)fluoranthene co-treated with the compound] results in increased expression of GCGR mRNA (PMID 27858113)
- [Benzo(a)pyrene co-treated with benz(a)anthracene co-treated with benzo(b)fluoranthene co-treated with the compound] results in decreased expression of GCM1 mRNA (PMID 27858113)
- [Benzo(a)pyrene co-treated with benz(a)anthracene co-treated with benzo(b)fluoranthene co-treated with the compound] results in increased expression of GDF15 mRNA (PMID 27858113)
- [Benzo(a)pyrene co-treated with benz(a)anthracene co-treated with benzo(b)fluoranthene co-treated with the compound] results in decreased expression of GFRA4 mRNA (PMID 27858113)
- [Benzo(a)pyrene co-treated with benz(a)anthracene co-treated with benzo(b)fluoranthene co-treated with the compound] results in decreased expression of GJB1 mRNA (PMID 27858113)
- [Benzo(a)pyrene co-treated with benz(a)anthracene co-treated with benzo(b)fluoranthene co-treated with the compound] results in increased expression of GLIS2 mRNA (PMID 27858113)
- [Benzo(a)pyrene co-treated with benz(a)anthracene co-treated with benzo(b)fluoranthene co-treated with the compound] results in increased expression of GMNN mRNA (PMID 27858113)
- [Benzo(a)pyrene co-treated with benz(a)anthracene co-treated with benzo(b)fluoranthene co-treated with the compound] results in decreased expression of GPIHBP1 mRNA (PMID 27858113)
- [Benzo(a)pyrene co-treated with benz(a)anthracene co-treated with benzo(b)fluoranthene co-treated with the compound] results in increased expression of GPR4 mRNA (PMID 27858113)
- [Benzo(a)pyrene co-treated with benz(a)anthracene co-treated with benzo(b)fluoranthene co-treated with the compound] results in decreased expression of GPRIN3 mRNA (PMID 27858113)
- [Benzo(a)pyrene co-treated with benz(a)anthracene co-treated with benzo(b)fluoranthene co-treated with the compound] results in decreased expression of GRB10 mRNA (PMID 27858113)
- [Benzo(a)pyrene co-treated with benz(a)anthracene co-treated with benzo(b)fluoranthene co-treated with the compound] results in increased expression of GREB1 mRNA (PMID 27858113)
- [Benzo(a)pyrene co-treated with benz(a)anthracene co-treated with benzo(b)fluoranthene co-treated with the compound] results in decreased expression of GRIFIN mRNA (PMID 27858113)
- [Benzo(a)pyrene co-treated with benz(a)anthracene co-treated with benzo(b)fluoranthene co-treated with the compound] results in decreased expression of GRP mRNA (PMID 27858113)
- [Benzo(a)pyrene co-treated with benz(a)anthracene co-treated with benzo(b)fluoranthene co-treated with the compound] results in increased expression of GVIN1 mRNA (PMID 27858113)
- [Benzo(a)pyrene co-treated with benz(a)anthracene co-treated with benzo(b)fluoranthene co-treated with the compound] results in decreased expression of GZMA mRNA (PMID 27858113)
- [Benzo(a)pyrene co-treated with benz(a)anthracene co-treated with benzo(b)fluoranthene co-treated with the compound] results in decreased expression of H13 mRNA (PMID 27858113)
- [Benzo(a)pyrene co-treated with benz(a)anthracene co-treated with benzo(b)fluoranthene co-treated with the compound] results in increased expression of H1F2 mRNA (PMID 27858113)
- [Benzo(a)pyrene co-treated with benz(a)anthracene co-treated with benzo(b)fluoranthene co-treated with the compound] results in decreased expression of H1F4 mRNA (PMID 27858113)
- [Benzo(a)pyrene co-treated with benz(a)anthracene co-treated with benzo(b)fluoranthene co-treated with the compound] results in increased expression of H2BC14 mRNA (PMID 27858113)
- [Benzo(a)pyrene co-treated with benz(a)anthracene co-treated with benzo(b)fluoranthene co-treated with the compound] results in decreased expression of H2-M2 mRNA (PMID 27858113)
- [Benzo(a)pyrene co-treated with benz(a)anthracene co-treated with benzo(b)fluoranthene co-treated with the compound] results in increased expression of H2-OA mRNA (PMID 27858113)
- [Benzo(a)pyrene co-treated with benz(a)anthracene co-treated with benzo(b)fluoranthene co-treated with the compound] results in increased expression of H2-OB mRNA (PMID 27858113)
- [Benzo(a)pyrene co-treated with benz(a)anthracene co-treated with benzo(b)fluoranthene co-treated with the compound] results in increased expression of H2-Q10 mRNA (PMID 27858113)
- [Benzo(a)pyrene co-treated with benz(a)anthracene co-treated with benzo(b)fluoranthene co-treated with the compound] results in increased expression of H3C15 mRNA (PMID 27858113)
- [Benzo(a)pyrene co-treated with benz(a)anthracene co-treated with benzo(b)fluoranthene co-treated with the compound] results in decreased expression of H4C3 mRNA (PMID 27858113)
- [Benzo(a)pyrene co-treated with benz(a)anthracene co-treated with benzo(b)fluoranthene co-treated with the compound] results in decreased expression of HC mRNA (PMID 27858113)
- [Benzo(a)pyrene co-treated with benz(a)anthracene co-treated with benzo(b)fluoranthene co-treated with the compound] results in decreased expression of HEATR1 mRNA (PMID 27858113)
- [Benzo(a)pyrene co-treated with benz(a)anthracene co-treated with benzo(b)fluoranthene co-treated with the compound] results in increased expression of HIC1 mRNA (PMID 27858113)
- [Benzo(a)pyrene co-treated with benz(a)anthracene co-treated with benzo(b)fluoranthene co-treated with the compound] results in decreased expression of HILPDA mRNA (PMID 27858113)
- [Benzo(a)pyrene co-treated with benz(a)anthracene co-treated with benzo(b)fluoranthene co-treated with the compound] results in increased expression of HLF mRNA (PMID 27858113)
- [Benzo(a)pyrene co-treated with benz(a)anthracene co-treated with benzo(b)fluoranthene co-treated with the compound] results in decreased expression of HMCN1 mRNA (PMID 27858113)
- [Benzo(a)pyrene co-treated with benz(a)anthracene co-treated with benzo(b)fluoranthene co-treated with the compound] results in decreased expression of HMGB1 mRNA (PMID 27858113)
- [Benzo(a)pyrene co-treated with benz(a)anthracene co-treated with benzo(b)fluoranthene co-treated with the compound] results in decreased expression of HMGB1-PS7 mRNA (PMID 27858113)
- [Benzo(a)pyrene co-treated with benz(a)anthracene co-treated with benzo(b)fluoranthene co-treated with the compound] results in decreased expression of HMGN5 mRNA (PMID 27858113)
- [Benzo(a)pyrene co-treated with benz(a)anthracene co-treated with benzo(b)fluoranthene co-treated with the compound] results in decreased expression of HNRNPF mRNA (PMID 27858113)
- [Benzo(a)pyrene co-treated with benz(a)anthracene co-treated with benzo(b)fluoranthene co-treated with the compound] results in increased expression of HPS1 mRNA (PMID 27858113)
- [Benzo(a)pyrene co-treated with benz(a)anthracene co-treated with benzo(b)fluoranthene co-treated with the compound] results in decreased expression of HSPA1A mRNA (PMID 27858113)
- [Benzo(a)pyrene co-treated with benz(a)anthracene co-treated with benzo(b)fluoranthene co-treated with the compound] results in increased expression of HTATIP2 mRNA (PMID 27858113)
- [Benzo(a)pyrene co-treated with benz(a)anthracene co-treated with benzo(b)fluoranthene co-treated with the compound] results in decreased expression of HTATSF1 mRNA (PMID 27858113)
- [Benzo(a)pyrene co-treated with benz(a)anthracene co-treated with benzo(b)fluoranthene co-treated with the compound] results in increased expression of HUNK mRNA (PMID 27858113)
- [Benzo(a)pyrene co-treated with benz(a)anthracene co-treated with benzo(b)fluoranthene co-treated with the compound] results in increased expression of ICA1 mRNA (PMID 27858113)
- [Benzo(a)pyrene co-treated with benz(a)anthracene co-treated with benzo(b)fluoranthene co-treated with the compound] results in increased expression of ID1 mRNA (PMID 27858113)
- [Benzo(a)pyrene co-treated with benz(a)anthracene co-treated with benzo(b)fluoranthene co-treated with the compound] results in increased expression of IER5 mRNA (PMID 27858113)
- [Benzo(a)pyrene co-treated with benz(a)anthracene co-treated with benzo(b)fluoranthene co-treated with the compound] results in increased expression of IFITM6 mRNA (PMID 27858113)
- [Benzo(a)pyrene co-treated with benz(a)anthracene co-treated with benzo(b)fluoranthene co-treated with the compound] results in increased expression of IGHM mRNA (PMID 27858113)
- [Benzo(a)pyrene co-treated with benz(a)anthracene co-treated with benzo(b)fluoranthene co-treated with the compound] results in increased expression of IGKV3-4 mRNA (PMID 27858113)
- [Benzo(a)pyrene co-treated with benz(a)anthracene co-treated with benzo(b)fluoranthene co-treated with the compound] results in decreased expression of IGSF3 mRNA (PMID 27858113)
- [Benzo(a)pyrene co-treated with benz(a)anthracene co-treated with benzo(b)fluoranthene co-treated with the compound] results in decreased expression of IKZF4 mRNA (PMID 27858113)
- [the compound co-treated with Tobacco Smoke Pollution] results in decreased expression of IL10 mRNA (PMID 33345606)
- [the compound co-treated with Tobacco Smoke Pollution] results in decreased expression of IL10 protein (PMID 33345606)
- the compound promotes the reaction [Tobacco Smoke Pollution results in decreased expression of IL10 mRNA] (PMID 33345606)
- the compound promotes the reaction [Tobacco Smoke Pollution results in decreased expression of IL10 protein] (PMID 33345606)
- [the compound co-treated with Tobacco Smoke Pollution] results in increased expression of IL17A mRNA (PMID 33345606)
- [the compound co-treated with Tobacco Smoke Pollution] results in increased expression of IL17A protein (PMID 33345606)
- the compound promotes the reaction [Tobacco Smoke Pollution results in increased expression of IL17A mRNA] (PMID 33345606)
- the compound promotes the reaction [Tobacco Smoke Pollution results in increased expression of IL17A protein] (PMID 33345606)
- [the compound co-treated with Tobacco Smoke Pollution] results in increased expression of IL17F mRNA (PMID 33345606)
- [the compound co-treated with Tobacco Smoke Pollution] results in increased expression of IL17F protein (PMID 33345606)
- the compound promotes the reaction [Tobacco Smoke Pollution results in increased expression of IL17F mRNA] (PMID 33345606)
- the compound promotes the reaction [Tobacco Smoke Pollution results in increased expression of IL17F protein] (PMID 33345606)
- [Benzo(a)pyrene co-treated with benz(a)anthracene co-treated with benzo(b)fluoranthene co-treated with the compound] results in decreased expression of IL18R1 mRNA (PMID 27858113)
- [the compound co-treated with Tobacco Smoke Pollution] results in increased expression of IL1B mRNA (PMID 33345606)
- [the compound co-treated with Tobacco Smoke Pollution] results in increased expression of IL1B protein (PMID 33345606)
- the compound promotes the reaction [Tobacco Smoke Pollution results in increased expression of IL1B mRNA] (PMID 33345606)
- the compound promotes the reaction [Tobacco Smoke Pollution results in increased expression of IL1B protein] (PMID 33345606)
- [the compound co-treated with Tobacco Smoke Pollution] results in increased expression of IL6 mRNA (PMID 33345606)
- [the compound co-treated with Tobacco Smoke Pollution] results in increased expression of IL6 protein (PMID 33345606)
- the compound promotes the reaction [Tobacco Smoke Pollution results in increased expression of IL6 mRNA] (PMID 33345606)
- the compound promotes the reaction [Tobacco Smoke Pollution results in increased expression of IL6 protein] (PMID 33345606)
- [Benzo(a)pyrene co-treated with benz(a)anthracene co-treated with benzo(b)fluoranthene co-treated with the compound] results in decreased expression of ILF2 mRNA (PMID 27858113)
- [Benzo(a)pyrene co-treated with benz(a)anthracene co-treated with benzo(b)fluoranthene co-treated with the compound] results in decreased expression of ILRUN mRNA (PMID 27858113)
- [Benzo(a)pyrene co-treated with benz(a)anthracene co-treated with benzo(b)fluoranthene co-treated with the compound] results in increased expression of INKA2 mRNA (PMID 27858113)
- [Benzo(a)pyrene co-treated with benz(a)anthracene co-treated with benzo(b)fluoranthene co-treated with the compound] results in decreased expression of INO80B mRNA (PMID 27858113)
- [Benzo(a)pyrene co-treated with benz(a)anthracene co-treated with benzo(b)fluoranthene co-treated with the compound] results in increased expression of IRAG2 mRNA (PMID 27858113)
- [Benzo(a)pyrene co-treated with benz(a)anthracene co-treated with benzo(b)fluoranthene co-treated with the compound] results in decreased expression of IRF2BPL mRNA (PMID 27858113)
- [Benzo(a)pyrene co-treated with benz(a)anthracene co-treated with benzo(b)fluoranthene co-treated with the compound] results in decreased expression of ITGA1 mRNA (PMID 27858113)
- [Benzo(a)pyrene co-treated with benz(a)anthracene co-treated with benzo(b)fluoranthene co-treated with the compound] results in decreased expression of ITGA7 mRNA (PMID 27858113)
- [Benzo(a)pyrene co-treated with benz(a)anthracene co-treated with benzo(b)fluoranthene co-treated with the compound] results in increased expression of KANK4 mRNA (PMID 27858113)
- [Benzo(a)pyrene co-treated with benz(a)anthracene co-treated with benzo(b)fluoranthene co-treated with the compound] results in increased expression of KCNE3 mRNA (PMID 27858113)
- [Benzo(a)pyrene co-treated with benz(a)anthracene co-treated with benzo(b)fluoranthene co-treated with the compound] results in decreased expression of KIF26B mRNA (PMID 27858113)
- [Benzo(a)pyrene co-treated with benz(a)anthracene co-treated with benzo(b)fluoranthene co-treated with the compound] results in decreased expression of KITL mRNA (PMID 27858113)
- [Benzo(a)pyrene co-treated with benz(a)anthracene co-treated with benzo(b)fluoranthene co-treated with the compound] results in increased expression of KLHL5 mRNA (PMID 27858113)
- [Benzo(a)pyrene co-treated with benz(a)anthracene co-treated with benzo(b)fluoranthene co-treated with the compound] results in increased expression of KLHL6 mRNA (PMID 27858113)
- [Benzo(a)pyrene co-treated with benz(a)anthracene co-treated with benzo(b)fluoranthene co-treated with the compound] results in decreased expression of KLK1B27 mRNA (PMID 27858113)
- [Benzo(a)pyrene co-treated with benz(a)anthracene co-treated with benzo(b)fluoranthene co-treated with the compound] results in decreased expression of KLRA1 mRNA (PMID 27858113)
- [Benzo(a)pyrene co-treated with benz(a)anthracene co-treated with benzo(b)fluoranthene co-treated with the compound] results in decreased expression of KLRA15 mRNA (PMID 27858113)
- [Benzo(a)pyrene co-treated with benz(a)anthracene co-treated with benzo(b)fluoranthene co-treated with the compound] results in decreased expression of KLRA16 mRNA (PMID 27858113)
- [Benzo(a)pyrene co-treated with benz(a)anthracene co-treated with benzo(b)fluoranthene co-treated with the compound] results in decreased expression of KLRA22 mRNA (PMID 27858113)
- [Benzo(a)pyrene co-treated with benz(a)anthracene co-treated with benzo(b)fluoranthene co-treated with the compound] results in decreased expression of KLRA4 mRNA (PMID 27858113)
- [Benzo(a)pyrene co-treated with benz(a)anthracene co-treated with benzo(b)fluoranthene co-treated with the compound] results in decreased expression of KLRA8 mRNA (PMID 27858113)
- [Benzo(a)pyrene co-treated with benz(a)anthracene co-treated with benzo(b)fluoranthene co-treated with the compound] results in decreased expression of KMT2D mRNA (PMID 27858113)
- [Benzo(a)pyrene co-treated with benz(a)anthracene co-treated with benzo(b)fluoranthene co-treated with the compound] results in decreased expression of KMT5B mRNA (PMID 27858113)
- [Benzo(a)pyrene co-treated with benz(a)anthracene co-treated with benzo(b)fluoranthene co-treated with the compound] results in increased expression of KRT15 mRNA (PMID 27858113)
- [Benzo(a)pyrene co-treated with benz(a)anthracene co-treated with benzo(b)fluoranthene co-treated with the compound] results in decreased expression of KRTAP19-4 mRNA (PMID 27858113)
- [Benzo(a)pyrene co-treated with benz(a)anthracene co-treated with benzo(b)fluoranthene co-treated with the compound] results in increased expression of LAMA1 mRNA (PMID 27858113)
- [Benzo(a)pyrene co-treated with benz(a)anthracene co-treated with benzo(b)fluoranthene co-treated with the compound] results in decreased expression of LASP1 mRNA (PMID 27858113)
- [Benzo(a)pyrene co-treated with benz(a)anthracene co-treated with benzo(b)fluoranthene co-treated with the compound] results in decreased expression of LCORL mRNA (PMID 27858113)
- [Benzo(a)pyrene co-treated with benz(a)anthracene co-treated with benzo(b)fluoranthene co-treated with the compound] results in increased expression of LEFTY1 mRNA (PMID 27858113)
- [Benzo(a)pyrene co-treated with benz(a)anthracene co-treated with benzo(b)fluoranthene co-treated with the compound] results in increased expression of LEPR mRNA (PMID 27858113)
- [Benzo(a)pyrene co-treated with benz(a)anthracene co-treated with benzo(b)fluoranthene co-treated with the compound] results in decreased expression of LHFPL3 mRNA (PMID 27858113)
- [Benzo(a)pyrene co-treated with benz(a)anthracene co-treated with benzo(b)fluoranthene co-treated with the compound] results in increased expression of LPIN1 mRNA (PMID 27858113)
- [Benzo(a)pyrene co-treated with benz(a)anthracene co-treated with benzo(b)fluoranthene co-treated with the compound] results in increased expression of LRRC75B mRNA (PMID 27858113)

Compound: chrysene (MeSH C031180)
